Organism: Homo sapiens

Regulation collected from pathway and interaction resources:
- NOD1 (Nucleotide-binding oligomerization domain-containing protein 1) activates [this gene product] [Macrophage; PMID 10512755, 11207625, 15489856, 16513653]
- NOD2 (Nucleotide-binding oligomerization domain-containing protein 2) activates [this gene product] [Macrophage; PMID 16319062]
- TLR4 (Toll-like receptor 4) activates [this gene product] [HPRD, Wang; PMID 12411706]
- Signalling regulators without a cited paper, each activates [this gene product]: ELF4, IL17A, IL1A, LEP, PLPP5, TXLNG [Wang]
- Signalling regulators without a cited paper, each inhibits [this gene product]: NFKB1, TLR2 [Wang]
- NFKB1 complex induces transcription of [this gene product] [ExTRI, GEREDB, HTRI, TRRUST; PMID 11207625, 11781391, 12682256, 15034083, 16417227, 17447895, 18556347]
- NFKB1+NFKB2 complex induces transcription of [this gene product] [ExTRI, GEREDB, HTRI, TRRUST; PMID 11207625, 11781391, 12682256, 15034083, 16417227, 17447895, 18556347]
- NFKB1+REL complex induces transcription of [this gene product] [ExTRI, GEREDB, HTRI, TRRUST; PMID 11207625, 11781391, 12682256, 15034083, 16417227, 17447895, 18556347]
- NFKB1+RELA complex induces transcription of [this gene product] [ExTRI, GEREDB, HTRI, TRRUST; PMID 11207625, 11781391, 12682256, 15034083, 16417227, 17447895, 18556347]
- NFKB1+RELB complex induces transcription of [this gene product] [ExTRI, GEREDB, HTRI, TRRUST; PMID 11207625, 11781391, 12682256, 15034083, 16417227, 17447895, 18556347]
- NFKB2 complex induces transcription of [this gene product] [ExTRI, GEREDB, HTRI, TRRUST; PMID 11207625, 11781391, 12682256, 15034083, 16417227, 17447895, 18556347]
- NFKB2+REL complex induces transcription of [this gene product] [ExTRI, GEREDB, HTRI, TRRUST; PMID 11207625, 11781391, 12682256, 15034083, 16417227, 17447895, 18556347]
- NFKB2+RELA complex induces transcription of [this gene product] [ExTRI, GEREDB, HTRI, TRRUST; PMID 11207625, 11781391, 12682256, 15034083, 16417227, 17447895, 18556347]
- NFKB2+RELB complex induces transcription of [this gene product] [ExTRI, GEREDB, HTRI, TRRUST; PMID 11207625, 11781391, 12682256, 15034083, 16417227, 17447895, 18556347]
- REL complex induces transcription of [this gene product] [ExTRI, GEREDB, HTRI, TRRUST; PMID 11207625, 11781391, 12682256, 15034083, 16417227, 17447895, 18556347]
- RELA complex induces transcription of [this gene product] [ExTRI, GEREDB, HTRI, TRRUST; PMID 11207625, 11781391, 12682256, 15034083, 16417227, 17447895, 18556347]
- RELA+RELB complex induces transcription of [this gene product] [ExTRI, GEREDB, HTRI, TRRUST; PMID 11207625, 11781391, 12682256, 15034083, 16417227, 17447895, 18556347]
- RELB complex induces transcription of [this gene product] [ExTRI, GEREDB, HTRI, TRRUST; PMID 11207625, 11781391, 12682256, 15034083, 16417227, 17447895, 18556347]
- REL+RELA complex induces transcription of [this gene product] [ExTRI, GEREDB, HTRI, TRRUST; PMID 11207625, 11781391, 12682256, 15034083, 16417227, 17447895, 18556347]
- REL+RELB complex induces transcription of [this gene product] [ExTRI, GEREDB, HTRI, TRRUST; PMID 11207625, 11781391, 12682256, 15034083, 16417227, 17447895, 18556347]
- NFKB1 (Nuclear factor NF-kappa-B p105 subunit) induces transcription of [this gene product] [DoRothEA-A, ExTRI, GEREDB, HTRI, HTRIdb, KEGG, TRRUST, DoRothEA confidence A; PMID 11207625, 12682256, 16417227, 18556347]
- RELA (Transcription factor p65) induces transcription of [this gene product] [DoRothEA-A, ExTRI, HTRI, HTRIdb, TRRUST, DoRothEA confidence A; PMID 11207625, 12682256, 16417227, 21518253]
- CEBPB (CCAAT/enhancer-binding protein beta) induces transcription of [this gene product] [GEREDB, KEGG; PMID 11781391, 15985221]
- FOSB+JUN complex induces transcription of [this gene product] [ExTRI, NTNU.Curated; PMID 16417227, 18190603]
- FOSB+JUNB complex induces transcription of [this gene product] [ExTRI, NTNU.Curated; PMID 16417227, 18190603]
- FOSB+JUND complex induces transcription of [this gene product] [ExTRI, NTNU.Curated; PMID 16417227, 18190603]
- FOSL1+JUN complex induces transcription of [this gene product] [ExTRI, NTNU.Curated; PMID 16417227, 18190603]
- FOSL1+JUNB complex induces transcription of [this gene product] [ExTRI, NTNU.Curated; PMID 16417227, 18190603]
- FOSL1+JUND complex induces transcription of [this gene product] [ExTRI, NTNU.Curated; PMID 16417227, 18190603]
- FOSL2+JUN complex induces transcription of [this gene product] [ExTRI, NTNU.Curated; PMID 16417227, 18190603]
- FOSL2+JUNB complex induces transcription of [this gene product] [ExTRI, NTNU.Curated; PMID 16417227, 18190603]
- FOSL2+JUND complex induces transcription of [this gene product] [ExTRI, NTNU.Curated; PMID 16417227, 18190603]
- FOS+JUN complex induces transcription of [this gene product] [ExTRI, NTNU.Curated; PMID 16417227, 18190603]
- FOS+JUNB complex induces transcription of [this gene product] [ExTRI, NTNU.Curated; PMID 16417227, 18190603]
- FOS+JUND complex induces transcription of [this gene product] [ExTRI, NTNU.Curated; PMID 16417227, 18190603]
- JUN complex induces transcription of [this gene product] [ExTRI, NTNU.Curated; PMID 16417227, 18190603]
- JUNB complex induces transcription of [this gene product] [ExTRI, NTNU.Curated; PMID 16417227, 18190603]
- JUNB+JUND complex induces transcription of [this gene product] [ExTRI, NTNU.Curated; PMID 16417227, 18190603]
- JUND complex induces transcription of [this gene product] [ExTRI, NTNU.Curated; PMID 16417227, 18190603]
- JUN+JUNB complex induces transcription of [this gene product] [ExTRI, NTNU.Curated; PMID 16417227, 18190603]
- JUN+JUND complex induces transcription of [this gene product] [ExTRI, NTNU.Curated; PMID 16417227, 18190603]
- NFKBIZ (NF-kappa-B inhibitor zeta) induces transcription of [this gene product] [ExTRI, TRRUST; PMID 17447895, 18362142]
- E2F4 (Transcription factor E2F4) regulates transcription of [this gene product] [HTRIdb; PMID 17531812]
- JUN (Transcription factor Jun) induces transcription of [this gene product] [NTNU.Curated; PMID 16417227]
- NR3C1 (Glucocorticoid receptor) represses transcription of [this gene product] [ExTRI, NTNU.Curated; PMID 17645739]
- Binding partners, no direction known: [this gene product] [HINT, HPRD; PMID 10906336, 30050988]; FOS [KEGG]

Intercellular roles and location: extracellular, intracellular, ligand, secreted

Target: DEFB4B
Identifier: O15263
Protein name: Defensin beta 4A